EDA2R
Type: protein
Organism: Homo sapiens
Identifier: Q9HAV5
Protein name: Tumor necrosis factor receptor superfamily member 27

Curated causal relations that act on it:
EDA (Ectodysplasin-A) up-regulates EDA2R by binding.
  Evidence (PMID 12084975; Homo sapiens, skin): Identification of the major product of the eda gene (ectodysplasin a), a protein belonging to a group of tnf ligands, and molecular cloning of the cdna, encoding its receptor (edar), a member of the tnf receptor family, are presented. The role of an alternative eda receptor, localised on the x chromosome (xedar) in the developmental control of the differentiation of skin appendages, is discussed.